SERTAD3: innate immunity interactions
Curated in InnateDB. Organism: Homo sapiens.

- USHBP1 interacts with SERTAD3 (physical association). pull down, T cell, embryonic kidney cell line, PMID 16189514; affinity chromatography technology, PMID 16189514